Nudt16 (MGI:MGI:1922936)
Organism: Mus musculus
Type: Gene Ontology causal activity model

Annotated activities:
- Nudt16 has dITP diphosphatase activity; occurs in fibroblast [PMID 20081199]
- Nudt16 acts causally upstream of or within dITP catabolic process (occurs in fibroblast) [PMID 20081199]
- Nudt16 acts causally upstream of or within chromosome organization (occurs in fibroblast) [PMID 20081199]